Digestion

Organism: Homo sapiens
Source: Reactome R-HSA-8935690; GO: digestion (GO:0007586)

Dietary carbohydrates, fats, and proteins must be broken down to their constituent monosaccharides, fatty acids and sterols, and amino acids, respectively, before they can be absorbed in the intestine.
Dietary lipids such as long-chain triacylglycerols and cholesterol esters are hydrolyzed in the stomach and small intestine to yield long-chain fatty acids, monoacylglycerols, glycerol and cholesterol through the action of a variety of lipases, and are then absorbed into enterocytes.
Carbohydrates include starch (amylose and amylopectin) and disaccharides such as sucrose, lactose, maltose and, in small amounts, trehalose. The digestion of starch begins with the action of amylase enzymes secreted in the saliva and small intestine, which convert it to maltotriose, maltose, limit dextrins, and some glucose. Digestion of the limit dextrins and disaccharides, both dietary and starch-derived, to monosaccharides - glucose, galactose, and fructose - is accomplished by enzymes located on the luminal surfaces of enterocytes lining the microvilli of the small intestine.
Dietary protein is hydrolyzed to dipeptides and amino acids by the action of pepsin in the stomach and an array of intestinal hydrolases. All of these enzymes are released in inactive (proenzyme) forms and activated by proteolytic cleavage within the gastrointestinal lumen (Van Beers et al. 1995; Yamada 2015).
PMID: 7555019

Part of: Digestion and absorption
Child pathways:
- Digestion of dietary carbohydrate
- Digestion of dietary lipid

Steps (the source gives no order):

(1) ALPI dimer hydrolyses phosphate monoesters
Reaction: H2O + phosphate monoester -> Alcohol + Pi
Location: extracellular region
Enzyme or catalyst: ALPI:2Ca2+:Mg2+ dimer [plasma membrane], alkaline phosphatase activity (EC 3.1.3.1)
Alkaline phosphatases (ALPs) are ubiquitous membrane-bound glycoproteins that catalyse the hydrolysis of phosphate monoesters in alkaline conditions (Sharma et al. 2014). To date, little is known about the physiological function of ALPs in most tissues. In humans, four isozymes exist, named from their tissue localisations. One isozyme, intestinal-type alkaline phosphatase (ALPI, IAP), possesses alkaline phosphatase activity but has no specific physiological substrate defiend for it yet. It may be involved in the hydrolysis of pro-drugs in the intestine (Lowe et al. 1990).
Where:
  ALPI:2Ca2+:Mg2+ dimer = complex of 2 ALPI, Ca2+, 2 Zn2+
PMID: 3458202, 24966474

(2) GUCY2C trimer binds GUCA2A,B
Reaction: GUCY2C trimer [plasma membrane] + GUCA2A,B [extracellular region] -> GUCY2C trimer:GUCA2A,B [plasma membrane]
Heat-stable enterotoxin receptor (GUCY2C, STAR) is the receptor for the endogenous peptides guanylin (GUCA2A) and uroguanylin (GUCA2B) and E.coli heat-stable enterotoxin. GUCY2C is an integral membrane protein composed of an extracellular ligand-binding domain, an intracellular domain and a guanylyl cyclase catalytic domain and functions in trimeric form (Vijayachandra et al. 2000). Once activated by its ligands, GUCY2C mediates fluid-ion homeostasis, intestinal inflammation, and cell proliferation in a cGMP-dependent manner (Arshad et al. 2013). In the intestine, salt and fluid secretion is stimulated by E.coli heat-stable enterotoxins through activation of CUCY2C. The endogenous peptides GUCA2A and GUCA2B have structural similarity to these bacterial enterotoxins and function as mediators of Cl- and water secretion in the intestine (Hamra et al. 1993, Forte et al. 1993, Basu et al. 2010).
Where:
  GUCY2C trimer = complex of 3 GUCY2C
  GUCA2A,B = any of GUCA2A(22-115), GUCA2B(97-112)
  GUCY2C trimer:GUCA2A,B = complex of GUCY2C trimer, GUCA2A,B
PMID: 7902563, 23269669, 8095028, 11123935, 19960363, 8390480

(3) PIR oxygenates quercetin
Reaction: quercetin + O2 -> CO + 2PCPGCA
Location: nucleoplasm
Enzyme or catalyst: PIR, quercetin 2,3-dioxygenase activity (EC 1.13.11.24)
Quercetin is an abundant flavonoid found in edible vegetables, grains and fruits and is used as an ingredient in supplements, beverages, or foods. Pirin (PIR) is a highly conserved nuclear protein (Wendler et al. 1997) which possesses quercetinase activity, transforming quercetin to 2-protocatechuoylphloroglucinol carboxylic acid (2PCPGCA) and carbon monoxide (CO) (Adams & Jia 2005). Quercetin supplements have been promoted for the treatment of a wide spectrum of diseases including cancer but there is insufficient evidence to draw any conclusive proof of its beneficial effects to date (Miles et al. 2014).
Where:
  quercetin = quercetin-7-olate
  CO = carbon monoxide
  2PCPGCA = 2-(3,4-dihydroxybenzoyloxy)-4,6-dihydroxybenzoate
PMID: 9079676, 15951572

Genes (sub-pathways included) (23): ALPI, AMY1A, AMY1B, AMY1C, AMY2A, AMY2B, CEL, CHIA, CHIT1, CLPS, GUCA2A, GUCA2B, GUCY2C, LCT, LIPF, MGAM, PIR, PNLIP, PNLIPRP1, PNLIPRP2, PNLIPRP3, SI, TREH